(13E)-Labda-7,13-dien-15-ol (cpd21391) in ModelSEED biochemistry

formula C20H34O, charge 0, mass 290.0; SMILES CC1=CC[C@H]2C(C)(C)CCC[C@]2(C)[C@H]1CC/C(C)=C/CO; InChIKey KPOGKOXAZMFZNM-ATPOGHATSA-N

Synonyms: (13-trans)-labda-7,13-dien-15-ol; (2E)-3-methyl-5-[(1S,4aS,8aS)-2,5,5,8a-tetramethyl-1,4,4a,5,6,7,8,8a-octahydronaphthalen-1-yl]pent-2-en-1-ol; labda-7,13(E)--dien-15-ol

KEGG C20158; MetaCyc CPD-13929; ChEBI 63683

Formed in:
- H2O + Geranylgeranyl diphosphate => PPi + (13E)-Labda-7,13-dien-15-ol (rxn16714, EC 3.1.7.10)
- H2O + trans,trans,cis-Geranylgeranyl diphosphate => PPi + (13E)-Labda-7,13-dien-15-ol (rxn23232, EC 3.1.7.10)
- H2O + (13E)-labda-7,13-dien-15-yl diphosphate => PPi + (13E)-Labda-7,13-dien-15-ol (rxn43129)
- H2O + geranylgeranyl diphosphate => PPi + H+ + (13E)-Labda-7,13-dien-15-ol (rxn50049)